Olfr743 (MGI:MGI:3030577)
GO-CAM causal activity model. Organism: Mus musculus.

Annotated activities:
- Or11g27 acts causally upstream of or within sensory perception of smell [sequence alignment: PMID 14611657]
- Or11g27 acts causally upstream of or within G protein-coupled receptor signaling pathway [sequence alignment: PMID 14611657]
- Or11g27 has olfactory receptor activity [sequence alignment: PMID 14611657]
Other statements:
- Or11g27 (located in membrane) [sequence alignment: PMID 14611657]